Compound: 17beta-Hydroxy-6beta-methylandrost-4-en-3-one
KEGG compound C14890
Also called: 6beta-Methyltestosterone

[Properties]
  Formula: C20H30O2
  Exact mass: 302.2246
  Mol weight: 302.45

[Cross-references]
  PubChem: 17395888
  ChEBI: 79417
  J-GLOBAL: J2.790.363K
